Pathway: UDP-N-acetyl-alpha-D-glucosamine biosynthesis
Organism: Myxococcus xanthus (strain DK1622)

Class: Nucleotide-sugar biosynthesis

Sub-pathway: N-acetyl-alpha-D-glucosamine 1-phosphate from alpha-D-glucosamine 6-phosphate (route II)
Step 2 of 2: Bifunctional protein GlmU, gene glmU (MXAN_1385), UniProt Q1DCI1, EC 2.7.7.23, 2.3.1.157
  alpha-D-glucosamine 1-phosphate + acetyl-CoA = N-acetyl-alpha-D-glucosamine 1-phosphate + CoA + H(+) [RHEA:13725]
  N-acetyl-alpha-D-glucosamine 1-phosphate + UTP + H(+) = UDP-N-acetyl-alpha-D-glucosamine + diphosphate [RHEA:13509]
  Cofactors: Mg(2+)
  Location: Cytoplasm
  Evidence for the pathway: by sequence model

Sub-pathway: UDP-N-acetyl-alpha-D-glucosamine from N-acetyl-alpha-D-glucosamine 1-phosphate
Step 1 of 1: Bifunctional protein GlmU, gene glmU (MXAN_1385), UniProt Q1DCI1, EC 2.7.7.23, 2.3.1.157
  alpha-D-glucosamine 1-phosphate + acetyl-CoA = N-acetyl-alpha-D-glucosamine 1-phosphate + CoA + H(+) [RHEA:13725]
  N-acetyl-alpha-D-glucosamine 1-phosphate + UTP + H(+) = UDP-N-acetyl-alpha-D-glucosamine + diphosphate [RHEA:13509]
  Cofactors: Mg(2+)
  Location: Cytoplasm
  Function: Catalyzes the last two sequential reactions in the de novo biosynthetic pathway for UDP-N-acetylglucosamine (UDP-GlcNAc). The C-terminal domain catalyzes the transfer of acetyl group from acetyl coenzyme A to glucosamine-1-phosphate (GlcN-1-P) to produce N-acetylglucosamine-1-phosphate (GlcNAc-1-P), which is converted into UDP-GlcNAc by the transfer of uridine 5-monophosphate (from uridine 5-triphosphate), a reaction catalyzed by the N-terminal domain.
  Evidence for the pathway: by sequence model
